LRRC28
Organism: Homo sapiens
Identifier: Q86X40
Protein name: Leucine-rich repeat-containing protein 28

Regulation collected from pathway and interaction resources:
1. AR (Androgen receptor) regulates transcription of LRRC28 [HTRIdb; PMID 20610535]
2. E2F4 (Transcription factor E2F4) regulates transcription of LRRC28 [HTRIdb; PMID 17531812]
3. FOXP3 (Forkhead box protein P3) regulates transcription of LRRC28 [HTRIdb; PMID 20554955]
4. hsa-miR-218 targets the mRNA of LRRC28 [miRTarBase; PMID 33417267]

Intercellular roles and location: intracellular